TNFRSF13C mutation
KEGG variant 115650v1, Homo sapiens
Type: Loss of function
Gene: TNFRSF13C  tumor necrosis factor receptor superfamily member 13C

Variations:
* mutations; OmimVar: 606269

Networks:
* TNF signaling (nt06516)

Diseases:
* Common variable immunodeficiency (H00088)

References:
* Warnatz K et al. B-cell activating factor receptor deficiency is associated with an adult-onset antibody deficiency syndrome in humans. Proc Natl Acad Sci U S A 106:13945-50 (2009) doi:10.1073/pnas.0903543106
